Organism: Alcanivorax borkumensis (strain ATCC 700651 / DSM 11573 / NCIMB 13689 / SK2)

Sub-pathway: glutathione from L-cysteine and L-glutamate
Step 1 of 2: Glutamate--cysteine ligase, gene gshA (ABO_0263), UniProt Q0VSY7, EC 6.3.2.2
  L-cysteine + L-glutamate + ATP = gamma-L-glutamyl-L-cysteine + ADP + phosphate + H(+) [RHEA:13285]
  Evidence for the pathway: by sequence model

Pathway: glutathione biosynthesis (sulfur metabolism) in Alcanivorax borkumensis (strain ATCC 700651 / DSM 11573 / NCIMB 13689 / SK2).
